L-leucine biosynthesis in Clostridium botulinum (strain Eklund 17B / Type B)

Class: Amino-acid biosynthesis

Sub-pathway: L-leucine from 3-methyl-2-oxobutanoate
Step 2 of 4: 3-isopropylmalate dehydratase large subunit, gene leuC (CLL_A0322), UniProt B2TIQ9, EC 4.2.1.33
  (2R,3S)-3-isopropylmalate = (2S)-2-isopropylmalate [RHEA:32287]
  Cofactors: [4Fe-4S] cluster
  Function: Catalyzes the isomerization between 2-isopropylmalate and 3-isopropylmalate, via the formation of 2-isopropylmaleate.
  Evidence for the pathway: by sequence model
Step 2 of 4: 3-isopropylmalate dehydratase small subunit, gene leuD (CLL_A0323), UniProt B2TIR0, EC 4.2.1.33
  (2R,3S)-3-isopropylmalate = (2S)-2-isopropylmalate [RHEA:32287]
  Evidence for the pathway: by sequence model
